tatABC
Escherichia coli K-12 MG1655, RegulonDB 14.5

Location: 4021945-4024336, forward strand
Promoter sequences: the transcription start is the capital letter

Genes in order:
1. tatA (b3836): twin arginine protein translocation system - TatA protein
2. tatB (b3838): twin arginine protein translocation system - TatB protein
3. tatC (b3839): twin arginine protein translocation system - TatC protein
4. tatD (b4483): 3' → 5' ssDNA/RNA  exonuclease TatD

Transcription units:
- tatA, tatB, tatC, tatD, from promoter tatAp1 (sigma70), start -36 from tatA, sequence tggcgcaaaacacgctgattttttcatcgctcaaggcgggccgtgtaacgtataatgcggCtttgtttaatcatcatctac. Strong evidence, PMID 10747959, 16980457, 9546395, 9649434.
- tatD. Weak evidence.
- tatA, tatB, tatC, from promoter tatAp1 (sigma70), start -36 from tatA, sequence tggcgcaaaacacgctgattttttcatcgctcaaggcgggccgtgtaacgtataatgcggCtttgtttaatcatcatctac; ends at a mapped terminator. Weak evidence, PMID 10747959, 14529615.
